Organism: Shewanella loihica (strain ATCC BAA-1088 / PV-4)

Member: Phosphate acyltransferase, gene plsX (Shew_1600), UniProt A3QDB9, EC 2.3.1.274
  a fatty acyl-[ACP] + phosphate = an acyl phosphate + holo-[ACP] [RHEA:42292]
  Location: Cytoplasm
  Function: Catalyzes the reversible formation of acyl-phosphate (acyl-PO(4)) from acyl-[acyl-carrier-protein] (acyl-ACP). This enzyme utilizes acyl-ACP as fatty acyl donor, but not acyl-CoA.
  Evidence for the pathway: by sequence model
Member: Glycerol-3-phosphate acyltransferase, gene plsY (Shew_1001), UniProt A3QBM4, EC 2.3.1.275
  an acyl phosphate + sn-glycerol 3-phosphate = a 1-acyl-sn-glycero-3-phosphate + phosphate [RHEA:34075]
  Location: Cell inner membrane; Multi-pass membrane protein
  Function: Catalyzes the transfer of an acyl group from acyl-phosphate (acyl-PO(4)) to glycerol-3-phosphate (G3P) to form lysophosphatidic acid (LPA). This enzyme utilizes acyl-phosphate as fatty acyl donor, but not acyl-CoA or acyl-ACP.
  Evidence for the pathway: by sequence model

Pathway: phospholipid metabolism (lipid metabolism) in Shewanella loihica (strain ATCC BAA-1088 / PV-4).
